MRNA capping in African swine fever virus (strain Badajoz 1971 Vero-adapted) (Ba71V) (ASFV)

Class: mRNA processing

Member: mRNA-capping enzyme, gene Ba71V-101, UniProt P32094, EC 3.6.1.74, 2.7.7.50, 2.1.1.56
  a 5'-end triphospho-ribonucleoside in mRNA + H2O => a 5'-end diphospho-ribonucleoside in mRNA + phosphate + H(+) [RHEA:67004]
  a 5'-end diphospho-ribonucleoside in mRNA + GTP + H(+) = a 5'-end (5'-triphosphoguanosine)-ribonucleoside in mRNA + diphosphate [RHEA:67012] PMID:8382399
  a 5'-end (5'-triphosphoguanosine)-ribonucleoside in mRNA + S-adenosyl-L-methionine = a 5'-end (N(7)-methyl 5'-triphosphoguanosine)-ribonucleoside in mRNA + S-adenosyl-L-homocysteine [RHEA:67008]
  Location: Virion
  Function: Probably catalyzes the second reaction in the mRNA cap formation pathway (Probable). Forms a covalent complex with GTP (PubMed:8382399).
